Signaling pathway for gintonin-mediated autophagic influx via LPA1 receptor
Ginseng gintonin, aging societies, and geriatric brain diseases. Sun-Hye Choi, et al. Integr Med Res. 2021 Mar;10(1):100450. PMC7426447, F4

Signaling pathway for gintonin-mediated autophagic influx via LPA1 receptor. Gintonin stimulates astrocytic autophagy via down-streams of autophagic processes. Stimulations of autophagy flux by gintonin might play a role for housekeeper by cleaning brain toxic wastes such as Aβ, α-synuclein, HTT and others, although it requires more studies to show that gintonin-mediated astrocytic autophagy is coupled to in vivo anti-neurodegenerative diseases.

Automatic matches of the figure's words to Homo sapiens gene names (unchecked): MTOR, HTT, LAMP1, ATG5, ATG7
